An enzyme class
Reactions measured:
- H+ + NADPH + O2 + Benzoate <-> H2O + NADP+ + 4-Hydroxybenzoate
- H+ + NADPH + O2 + 2-Fluorobenzoate <-> H2O + NADP+ + 2-Fluoro-4-hydroxybenzoic acid
- H+ + NADPH + O2 + 2-Chlorobenzoate <-> H2O + NADP+ + 2-Chloro-4-hydroxybenzoic acid
- H+ + NADPH + O2 + Salicylate <-> H2O + NADP+ + 2,4-Dihydroxybenzoate
- H+ + NADPH + O2 + o-Toluate <-> H2O + NADP+ + 4-Hydroxy-2-methylbenzoic acid
- H+ + NADPH + O2 + 3-Fluorobenzoate <-> H2O + NADP+ + 3-Fluoro-4-hydroxybenzoic acid
- H+ + NADPH + O2 + 3-Chlorobenzoate <-> H2O + NADP+ + 3-Chloro-4-hydroxybenzoic acid
- H+ + NADPH + O2 + m-Methylbenzoate <-> H2O + NADP+ + 4-Hydroxy-3-methylbenzoic acid
- 3 H+ + 3 NADPH + 3 O2 + m-Methoxybenzoate <-> 4 H2O + 3 NADP+ + Formate + 3-Hydroxybenzoate
- Benzoate + CYP53A1 <-> Enzyme-ligand complex

EC 1.14.14.92, benzoate 4-monooxygenase (SABIO-RK enzyme)
Class: Oxidoreductases > Acting on paired donors with incorporation of molecular oxygen > With reduced flavin or flavoprotein as one donor, and incorporation of one atom of oxygen